KLHDC7B and the Interferon signaling pathway
A Kelch domain-containing KLHDC7B and a long non-coding RNA ST8SIA6-AS1 act oppositely on breast cancer cell proliferation via the interferon signaling pathway. Gookjoo Jeong, et al. Sci Rep. 2018;8:12922. PMC6110865, F6

KLHDC7B affects genes involved in the “Interferon signaling pathway”. The 188 genes deregulated with an expression change higher than 1.5-fold were analyzed for the canonical pathway analysis by IPA. The highest confidence pathway is relevant to “Interferon Signaling Pathway”. Five (colored) of the 36 constituents in the pathway had significantly changed expression in the same direction to suppress the pathway (P = 2.9 × 10−6).

Possible Homo sapiens genes, matched automatically to the figure's text: IFNG, RARB, STAT1, STAT2, PIAS1, BAX, IFIT3, IFI35, IRF7, IRF1, TAP1, IRF9, IFIT1
Possible Mus musculus genes, matched automatically to the figure's text: Ifng, Rarb, Stat1, Stat2, Pias1, Bax, Ifit3, Ifi35, Irf7, Irf1, Tap1, Irf9, Ifit1, Pt
